A compound

Properties
Formula: C9H6O4
Exact mass: 178.0266
Mol weight: 178.14

This compound is 5,7-Dihydroxychromone.
KEGG compound C09001

Cross-references
CAS: 31721-94-5
PubChem: 11193
ChEBI: 2007
KNApSAcK: C00002422
PDB-CCD: B7S[PDBj]
J-GLOBAL: J88.738B
